A pathway in Saccharomyces cerevisiae.

Steps of the pathway (the order is not curated; it follows the arrows of the diagram):
1. adenine leads to hypoxanthine
2. hypoxanthine leads to xanthine
3. xanthine leads to 5-ureido-4-imidazole carboxylate
4. 5-ureido-4-imidazole carboxylate leads to 4-amino-5-imidazole carboxylate
5. 4-amino-5-imidazole carboxylate leads to 4-aminoimidazole
6. 4-aminoimidazole leads to 4-aminoimidazole
7. 4-aminoimidazole leads to 4-imidazolone
8. 4-imidazolone leads to N-formimino-glycine
9. 5-formiminotetrahydrofolate leads to NH₃
10. 5-formiminotetrahydrofolate leads to 5,10-methenyl-THF
11. 5,10-methenyl-THF leads to 10-formyl-THF
12. 10-formyl-THF leads to formate
13. urate leads to xanthine
14. guanine leads to xanthine
15. NH₃ leads to NH₃
16. 2 H⁺ leads to 2 H⁺
17. THF leads to THF

Also drawn, without a connecting line: H₂O; AAH1; NADH; CO₂; phosphate; ADP; ATP; ADE3; NH₃; MIS1; NAD; FDH1; H⁺

Gene products (4): AAH1, MIS1, ADE3, FDH1

Small molecules: 5-formiminotetrahydrofolate, NH₃ (CHEBI:16134), H₂O (CHEBI:15377), 5-ureido-4-imidazole carboxylate (CHEBI:27580), formate (CHEBI:15740), 2 H⁺ (CHEBI:15378), NAD, CO₂ (CHEBI:16526), N-formimino-glycine (CHEBI:18415), 4-aminoimidazole (CHEBI:16607), THF, 4-imidazolone (CHEBI:28470), NH2, H⁺ (CHEBI:15378), 4-amino-5-imidazole carboxylate, 5,10-methenyl-THF, urate (CHEBI:30848), 10-formyl-THF (CAS 2800-34-2), NADH (CAS 53-84-9), ADP (CAS 58-64-0), phosphate (CAS 14265-44-2), adenine (CAS 73-24-5), L-glycine (CAS 56-40-6), guanine (CAS 73-40-5), ATP (CAS 1927-31-7), xanthine (CAS 69-89-6), hypoxanthine (CAS 68-94-0)

Pathway name: Purine fermentation
Organism: Saccharomyces cerevisiae. WikiPathways WP463.
Classified as: purine metabolic pathway

Pathways describing the purine fermentation, starting with adenine, urate, and guanine.